MNXR200305: reaction in the MetaNetX namespace

Reaction: S-adenosyl-L-homocysteine (MNXM1102167) + diphosphate (MNXM11) + a [SimA NRPS]-intermediate 10 (MNXM1563113) + 2 H(+) (MNXM1) + AMP (MNXM728294) = L-leucine (MNXM1106761) + S-adenosyl-L-methionine (MNXM1363767) + a [SimA NRPS]-intermediate 9 (MNXM1563122) + ATP (MNXM3)
Mass and charge balanced.
EC numbers: 6.2.1

The same reaction in each source database:
- MetaCyc RXN-23804: ATP + L-leucine + S-adenosyl-L-methionine + a [SimA NRPS]-intermediate 9 => a [SimA NRPS]-intermediate 10 + AMP + diphosphate + S-adenosyl-L-homocysteine + 2 H+
